Pathway figure: Venetoclax resistance and solutions
Paper: Mechanisms of venetoclax resistance and solutions. Jiachen Liu, et al. Front Oncol. 2022;12:1005659. PMC9597307, F1
Automatic matches of the figure's words to Homo sapiens gene names (unchecked): BAX, CD40, TLR9, KRAS, FOXM1, TH, BAD, PTEN, SMARCA4, THM, NOTCH2, STAT3, ATF3, IRF4
Automatic matches of the figure's words to Mus musculus gene names (unchecked): Bax, Cd40, Tlr9, Kras, ras, Foxm1, Th, Bad, Pten, Smarca4, te, Notch2, Stat3, Atf3, Irf4

Caption: (A). When cells are mainly dependent on BCL-2 for survival, apoptosis is effectively mediated by the action of the small-molecule BCL-2-targeted inhibitor venetoclax. BH3-only proteins are bound to antiapoptotic proteins, ensuring the survival of cancer cells, but venetoclax, a BH3-only protein mimetic, displaces the bound BIM from BCL-2. Free BIM activates the free proapoptotic protein BAX/BAK, and activated BAX/BAK oligomerizes on the outer mitochondrial membrane, forming pore channels and releasing cytochrome c located between the inner and outer mitochondrial membranes into the cytoplasm. Cytochrome c activates caspases in the cytoplasm, stimulating the mitochondrial apoptotic pathway and mediating apoptosis. However, if MCL-1 and BCL-XL expression are upregulated (which may be caused by mechanisms shown in Figure 1b. Since, venetoclax, which only targets BCL-2, does not effectively play a role in releasing the BH3-only protein because non-BCL-2 antiapoptotic proteins bind the BH3-only protein at this time, and thus the cell survives and develops venetoclax resistance (Created with BioRender.com). (B). Tumor cells upregulate other antiapoptotic proteins, such as MCL-1 and BCL-XL, through various signaling pathways or other mechanisms to increase their binding to BH3-only proapoptotic factors, such as BIM. Downregulation of the negative regulator PTEN leads to the activation of the AKT pathway, which directly upregulates the expression of BCL-XL and promotes the dissociation of BAD from BCL-XL and binding to 14-3-3 protein by phosphorylating the BAD protein. The NF-κB pathway, which is activated by microenvironmental agonists such as IL-10, CD40, and TLR9 agonists, and the activated PKA-ERK-CREB pathway induce both BCL-XL and MCL-1 expression, and the MAPK/ERK, PI3K/AKT, and JAK/STAT pathways, with the FOXM1-AKT cycle promoting sustained activation of the AKT pathway. By activating NF-κB and ERK pathways, KRAS mutations or wnt5a-ROR1 signaling pathways can cause upregulated expression of MCL-1 or BCL-XL, respectively. Trisomy 12 CLL cells with low expression of IRF4 upregulate NOTCH2, mediating the high expression of MCL-1. An increased copy number of the MCL-1 locus on chromosome 1q21 might increase MCL-1 expression. SMARCA4 gene deletion, mutations in the SWI-SNF complex and the subsequently reduced chromatin accessibility of the transcriptional repressor ATF3 induce increased expression of BCL-XL. The release of IL-6 from mesenchymal cells directly upregulates the MCL-1 transcript via STAT-3. IL-6 promotes BIM phosphorylation, which dissociates BIM from BCL-2 and binds to MCL-1. In addition, reduced miR-193b-3p expression in bone marrow stromal cells mediates MCL-1 upregulation, while upregulation of miR-21-5p reduces BCL-2 levels (Created with BioRender.com).
